Pathway figure: 3-Methyl-1-butanol biosynthesis via the valine-leucine-Ehrlich pathway in bacteria (A) and yeast (B)
Paper: Recent advances in microbial 3-methyl-1-butanol production. Sasha Yogiswara, et al. Front Microbiol. 2026 Feb 23;16(NA). PMC12967937, F1
Possible Homo sapiens genes, matched automatically to the figure's text: ALMS1, DECR1, ADH1B, ADH4, ADH5, ADH6, ADH1C, ADH1A, DDX39B, DDX39A, SLC7A9, CD7, PRRC2A, CD5, DLEU1, CD8A, CD8B, DLEU2, ADH7

Caption: 3-Methyl-1-butanol biosynthesis via the valine-leucine-Ehrlich pathway in bacteria (A) and yeast (B). The yeast alcohol dehydrogenase Adh2 is NADH-dependent, while the bacterial aldehyde reductase YqhD, yeast Adh6, and Adh7 are NADPH-dependent. Small blocks at the interface of the mitochondria and cytosolic spaces denote transporters. Red dotted lines denotes an inhibition mechanism of amino acid ligands to their biosynthetic enzyme
